RHEA:34211: methylecgonone reductase

Enzyme classification: EC 1.1.1.334, methylecgonone reductase
Equation: ecgonine methyl ester + NADP(+) = ecgonone methyl ester + NADPH + H(+)
Left side:
- ecgonine methyl ester [ecgoninium methyl ester(1+)]: CHEBI:59908; formula C10H18NO3, charge 1; SMILES COC(=O)[C@@H]1[C@H]2CC[C@@H](C[C@@H]1O)[NH+]2C
- NADP(+) [NADP(3−)]: CHEBI:58349; formula C21H25N7O17P3, charge -3; SMILES NC(=O)c1ccc[n+]([C@@H]2O[C@H](COP(=O)([O-])OP(=O)([O-])OC[C@H]3O[C@@H](n4cnc5c(N)ncnc54)[C@H](OP(=O)([O-])[O-])[C@@H]3O)[C@@H](O)[C@H]2O)c1
Right side:
- ecgonone methyl ester [ecgononium methyl ester(1+)]: CHEBI:66941; formula C10H16NO3, charge 1; SMILES COC(=O)[C@H]1C(=O)C[C@@H]2CC[C@H]1[NH+]2C
- NADPH [NADPH(4−)]: CHEBI:57783; formula C21H26N7O17P3, charge -4; SMILES NC(=O)C1=CN([C@@H]2O[C@H](COP(=O)([O-])OP(=O)([O-])OC[C@H]3O[C@@H](n4cnc5c(N)ncnc54)[C@H](OP(=O)([O-])[O-])[C@@H]3O)[C@@H](O)[C@H]2O)C=CC1
- H(+) [hydron]: CHEBI:15378; formula H, charge 1; SMILES [H+]
Reaction SMILES (left to right): [H][C@]12CC[C@]([H])([C@@H](C(=O)OC)[C@@H](O)C1)[NH+]2C.NC(=O)C1=CC=C[N+]([C@@H]2O[C@H](COP(=O)([O-])OP(=O)([O-])OC[C@H]3O[C@@H](N4C=NC5=C4N=CN=C5N)[C@H](OP(=O)([O-])[O-])[C@@H]3O)[C@@H](O)[C@H]2O)=C1>>[H][C@]12CC[C@]([H])([C@@H](C(=O)OC)C(=O)C1)[NH+]2C.NC(=O)C1=CN([C@@H]2O[C@H](COP(=O)([O-])OP(=O)([O-])OC[C@H]3O[C@@H](N4C=NC5=C4N=CN=C5N)[C@H](OP(=O)([O-])[O-])[C@@H]3O)[C@@H](O)[C@H]2O)C=CC1.[H+]
Status: approved, chemically balanced.
Cross-references: KEGG R10114; MetaCyc RXN-13587

Enzymes curated in Swiss-Prot (2 proteins, 2 organisms):
- Erythroxylum coca (Coca plant): Methylecgonone reductase (E7C196; experimental; PMID:22665766)
- Erythroxylum novogranatense (Peruvian coca) (Erythroxylum coca var. novogranatense): MecgoR, Methylecgonone reductase (A0A9E8M491; physiological direction right-to-left; experimental; PMID:36376019)

Literature: PMID:22665766
